N-hexadecanoyl-1,2-di-(9Z-octadecenoyl)-sn-glycero-3-phosphoethanolamine (cpd40961) in ModelSEED biochemistry

formula C57H107NO9P, charge -1; SMILES CCCCCCCC/C=C\CCCCCCCC(=O)OC[C@H](COP(=O)([O-])OCCNC(=O)CCCCCCCCCCCCCCC)OC(=O)CCCCCCC/C=C\CCCCCCCC; InChIKey RSIZIZJZWMQYBR-MCBYAYSZSA-M

Synonyms: (2R)-2,3-bis[(9Z)-octadec-9-enoyloxy]propyl 2-(hexadecanoylamino)ethyl phosphate; N-hexadecanoyl-1,2-di-(9Z)-octadecenoyl-sn-glycero-3-phosphoethanolamine(1-)

ChEBI 78097

Formed in:
- 1,2-dihexadecanoyl-sn-glycero-3-phosphocholine + 1,2-(9Z-octadecenoyl)-sn-glycero-3-phosphoethanolamine <=> H+ + hexadecanoyl-sn-glycero-3-phosphocholine + N-hexadecanoyl-1,2-di-(9Z-octadecenoyl)-sn-glycero-3-phosphoethanolamine (rxn51377)
- 1,2-dihexadecanoyl-sn-glycero-3-phosphocholine + 1,2-(9Z-octadecenoyl)-sn-glycero-3-phosphoethanolamine <=> H+ + 2-hexadecanoyl-sn-glycero-3-phosphocholine + N-hexadecanoyl-1,2-di-(9Z-octadecenoyl)-sn-glycero-3-phosphoethanolamine (rxn52033)
- 1,2-dihexadecanoyl-sn-glycero-3-phosphocholine + 1,2-(9Z-octadecenoyl)-sn-glycero-3-phosphoethanolamine <=> H+ + 1-Palmitoylglycerophosphocholine + N-hexadecanoyl-1,2-di-(9Z-octadecenoyl)-sn-glycero-3-phosphoethanolamine (rxn52034)
- 1,2-(9Z-octadecenoyl)-sn-glycero-3-phosphoethanolamine + 1-hexadecanoyl-2-octadecanoyl-sn-glycero-3-phosphocholine <=> H+ + 2-octadecanoyl-sn-glycero-3-phosphocholine + N-hexadecanoyl-1,2-di-(9Z-octadecenoyl)-sn-glycero-3-phosphoethanolamine (rxn53855)
Consumed in:
- H2O + N-hexadecanoyl-1,2-di-(9Z-octadecenoyl)-sn-glycero-3-phosphoethanolamine => H+ + Oleate + N-hexadecanoyl-1-(9Z-octadecenoyl)-sn-glycero-3-phosphoethanolamine (rxn52081)
- H2O + N-hexadecanoyl-1,2-di-(9Z-octadecenoyl)-sn-glycero-3-phosphoethanolamine <=> H+ + Palmidrol + 1,2-(9Z-octadecenoyl)-sn-glycero-3-phosphate (rxn52107)